A KEGG ortholog group

Diseases
* Nephronophthisis (H00537)
* Senior-Loken syndrome (H00538)

Functional classification
* KEGG Orthology (KO) > Brite Hierarchies > Protein families: signaling and cellular processes > Cilium and associated proteins
* Cilium and associated proteins > Primary cilia and associated proteins > Nephronophthisis-related proteins

Name of this ortholog: nephrocystin-4
KEGG ortholog K16478
Symbol: NPHP4

Genes in model organisms
* Homo sapiens (human): NPHP4
* Mus musculus (house mouse): Nphp4
* Caenorhabditis elegans (nematode): nphp-4
* Rattus norvegicus (rat): Nphp4
* Danio rerio (zebrafish): nphp4

References
* Sang L et al. Mapping the NPHP-JBTS-MKS protein network reveals ciliopathy disease genes and pathways. Cell 145:513-28 (2011) doi:10.1016/j.cell.2011.04.019
